Enzyme: formaldehyde dismutase
EC 1.2.98.1
Class: Oxidoreductases > Acting on the aldehyde or oxo group of donors > With other, known, physiological acceptors
Systematic name: formaldehyde:formaldehyde oxidoreductase
Also called: aldehyde dismutase; cannizzanase; nicotinoprotein aldehyde dismutase

## Reaction
2 formaldehyde + H2O = formate + methanol

## Reactions in KEGG
2 Formaldehyde + H2O <=> Formate + Methanol (R00614)

## Substrates
formaldehyde; H2O

## Products
formate; methanol

## Pathways
Chloroalkane and chloroalkene degradation (map00625)
Methane metabolism (map00680)
Metabolic pathways (map01100)
Microbial metabolism in diverse environments (map01120)

## Comment
The enzyme contains a tightly but noncovalently bound NADP(H) cofactor, as well as Zn2+ and Mg2+. Enzyme-bound NADPH formed by oxidation of formaldehyde to formate is oxidized back to NADP+ by reaction with a second formaldehyde, yielding methanol. The enzyme from the bacterium Mycobacterium sp. DSM 3803 also catalyses the reactions of EC 1.1.99.36, alcohol dehydrogenase (nicotinoprotein) and EC 1.1.99.37, methanol dehydrogenase (nicotinoprotein) [3]. Formaldehyde and acetaldehyde can act as donors; formaldehyde, acetaldehyde and propanal can act as acceptors [1,2].

## Orthologs
formaldehyde dismutase / methanol dehydrogenase (mdo, K17067)
formaldehyde dismutase (fdm, K17068)

## History
EC 1.2.98.1 created 1986 as EC 1.2.99.4, modified 2012, transferred 2015 to EC 1.2.98.1

## References
Kato N et al. The dismutation of aldehydes by a bacterial enzyme. Agric Biol Chem 47:39-46 (1983)
Kato N et al. Formaldehyde dismutase, a novel NAD-binding oxidoreductase from Pseudomonas putida F61. Eur J Biochem 156:59-64 (1986) PMID:3514215
Park H et al. Identification and functional characterization of a gene for the methanol : N,N'-dimethyl-4-nitrosoaniline oxidoreductase from Mycobacterium sp. strain JC1 (DSM 3803). Microbiology 156:463-71 (2010) PMID:19875438
